C7a-C8y:O7a+*-*+N4x:C2b+O6a-C8x+O5x; N1a-N4x:*-C8y:C5a-C8y
KEGG reaction class RC02732 (atom-type changes at the reaction centre, the different atoms and the matched atoms)

Substrate-product pairs:
Uracil / (Z)-3-Ureidoacrylate peracid

Reactions:
Uracil + Reduced FMN + Oxygen <=> (Z)-3-Ureidoacrylate peracid + FMN (R09936)

Pathways:
Pyrimidine metabolism (rn00240)
Metabolic pathways (rn01100)

Orthologs:
pyrimidine oxygenase [EC:1.14.99.46] (K09018)
flavin reductase [EC:1.5.1.-] (K09024)
